One subsystem of OptFlux repository model iCyp752, a genome-scale metabolic model of an organism that the file does not name: 1 reaction and 1 gene.
The model file names no subsystems; reactions are grouped by the subsystem or pathway that their identifiers have in BiGG, VMH, KEGG or MetaCyc, so a group may be only a fragment of its pathway.

1. Cellulose synthase, EC 2.4.1.12
   UDP-glucose → H+ + UDP + Cellulose  (cytosol)
   Genes: PCC8801_3169

Subsystem: Glycogen and sucrose metabolism